albonoursin biosynthetic gene cluster from Streptomyces noursei ATCC 11455 (MIBiG BGC0000851)

Organism: Streptomyces noursei ATCC 11455 (NCBI taxon 316284)
Biosynthetic class: other
Locus: AY129235.1
Annotation: completeness unknown, quality questionable.

Compounds
- albonoursin: C15H16N2O2, 256.1212 Da; SMILES CC(C)\C=C1/NC(=O)\C(NC1=O)=C\C1=CC=CC=C1; bioactivity: antibacterial, cytotoxic; database ids npatlas:NPA016033, pubchem:6109346

Genes, in cluster order
- AAN07906.1: putative tRNA (5-methylaminomethyl-2-thiouridylate)-methyltransferase
- albA (AAN07907.1): AlbA. predicted role: biosynthetic, additional; domains PF00881
- albB (AAN07908.1): AlbB
- albC (AAN07909.1): AlbC. predicted role: biosynthetic; domains cycdipepsynth, CDPS
- albD (AAN07910.1): AlbD
- AAN07911.1: putative NADP-specific glutamate dehydrogenase

References: PMID 12498889